Pathway figure: Severe SARS-CoV-2 syndrome as a result of hypoxia and HIF-1 signaling pathway activation
Paper: HIF-1, the Warburg Effect, and Macrophage/Microglia Polarization Potential Role in COVID-19 Pathogenesis. Elisabetta Ferraro, et al. Oxid Med Cell Longev. 2021;2021:8841911. PMC7987467, F1
Automatic matches of the figure's words to Homo sapiens gene names (unchecked): TNF, CCL2, C3, C5

Caption: Severe SARS-CoV-2 syndrome as a result of hypoxia and HIF-1 signaling pathway activation. ARDS: acute respiratory distress syndrome; CCL: chemokine (C-C motif) ligand; CRS: cytokine release syndrome; DIC: disseminated intravascular coagulation; HIF-1: hypoxia-inducible factor; IL: interleukin; iNOS: inducible NO synthase; pVHL: von Hippel-Lindau tumor suppressor; SARS-CoV-2: severe acute respiratory syndrome coronavirus; TNF: tumor necrosis factor.
